Demethylphosphinothricin (cpd17947) in ModelSEED biochemistry

formula C4H9NO4P, charge -1; SMILES [NH3+][C@@H](CC[PH](=O)[O-])C(=O)[O-]; InChIKey IDBRULKICVRMNG-VKHMYHEASA-M

Synonyms: (2S)-2-Amino-4-(hydroxyphosphinyl)butanoic acid; demethyl-L-phosphinothricin; demethyl-phosphinothricin

KEGG C17962; MetaCyc CPD-10011

Formed in:
- H+ + 4-(Hydroxyphosphinyl)-2-oxobutyric acid + Aminated-Amine-Donors <=> Demethylphosphinothricin + Deaminated-Amine-Donors (rxn21145, EC 2.6.1.-)
Consumed in:
- Acetyl-CoA + Demethylphosphinothricin <=> CoA + H+ + N-Adpt (rxn14043, EC 2.3.1.-, 2.3.1.183)
- Demethylphosphinothricin => 4-(Hydroxyphosphinyl)-2-oxobutyric acid (rxn15832)